MZF1: innate immunity interactions
Curated in InnateDB. Organism: Homo sapiens.

- CD14 interacts with MZF1 (transcriptional regulation; CD14 dna). electrophoretic mobility supershift assay, monocyte, peripheral blood, PMID 18495781
- Complex of 3 interactors (physical association). anti tag coimmunoprecipitation, PMID 16982898
- ZSCAN1 interacts with MZF1 (physical association). anti tag coimmunoprecipitation, epithelial cell, embryonic kidney cell line, PMID 26186194